Regulation of hepcidin production
Physiology and Pathophysiology of Iron in Hemoglobin-Associated Diseases. Thomas D Coates. Free Radic Biol Med. ;72:23-40. PMC4940047, Figure 2

Regulation of hepcidin production. Bone morphogenetic protein-6 (BMP6) activates transcription of the hepcidin gene (hepcidin antimicrobial peptide; HAMP) via the SMAD pathway. Hemojuvelin (HJV) enhances the activity of BMP receptor (BMP-R) and this activity is suppressed by cleavage of HJV by TMPRSS6. Diferric Tf displaces the hemochromatosis protein (HFE) from the high affinity transferrin receptor, TfR1. It associates with TfR2 and this complex enhances signalling via BMP-R. In response to inflammation, activin-A can enhance BMP-R signaling or interleukin-6 acting through it receptor (IL6-R) can activate HAMP transcription. Twisted gastrulation-1 (TWSG1), grown differentiation factor 15 (GDF-15), erythroferrone (E-ferrone), estrogen, erythropoietin (EPO) and hypoxia reduce HAMP transcription.

Text mining of the figure suggests these Homo sapiens genes: HJV, EPO, TWSG1, IL6R, GDF15, TFR2, HFE, HAMP, STAT3, JAK2
